Reaction: L-Glutamine + Chorismate <-> L-Glutamate + 2-Amino-2-deoxyisochorismic acid (SABIO-RK)

Bacillus subtilis: aminodeoxychorismate synthase (EC 2.6.1.85).
  - L-Glutamine + Chorismate => L-Glutamate + 2-Amino-2-deoxyisochorismic acid; rate law Michaelis-Menten; recombinant; pH 8.5, 37 °C; concentration(Chorismate) 3.9e-08 to 0.0025 M, Km(Chorismate) 0.0004196 ± 5.714e-05 M, Vmax 2.066e-09 ± 9.7e-11 M s^-1, concentration(L-Glutamine) 0.2 M, kcat 0.005 s^-1, concentration(unknown compound) 4e-07 M